Pathway figure: Efficient Elimination of Cancer Cells by Deoxyglucose-ABT-263/737 Combination Therapy
Paper: Efficient Elimination of Cancer Cells by Deoxyglucose-ABT-263/737 Combination Therapy. Ryuji Yamaguchi, et al. PLoS One. 2011;6(9):e24102. PMC3176271, F6

Caption: a, 2DG is specifically taken up by cancer cells through a glucose transporter. Once inside, it is phosphorylated and becomes a hexokinase inhibitor. At the same time, it activates several signal transduction cascades. One of them is IGFR-PI3K-mTOR-AKT pro-survival pathway. Through another cascade activation, Bak-Mcl-1 association is lost. When ABT is added 3 hours later, it can bind to Bcl-xL and disrupts its association with Bak. b, Freed Bak oligomerizes, releasing a small amount of cytochrome c into the cytosol. It activates cascades of caspases 9-3-6-8 and caspase 8 cleaves Bid, generating BH3 only tBid protein. Since tBid can dissociate Bak-Mcl-1 and Bak-Bcl-xL association, it induces mitochondria outermembrane pore formation through which more cytochrome can be released. Released cytochrome c recruits Apaf1, caspase 9 and dATP, forming a “death executioner” apotosome complex.
